MNXR173457: 1,4-alpha-D-glucan:1,4-alpha-D-glucan 4-alpha-D-glycosyltransferase

Reaction: alpha-D-glucose + Amylose = D-maltose
Mass and charge balanced.
EC numbers: 2.4.1.25 (4-alpha-glucanotransferase)

The same reaction in each source database:
- ModelSEED rxn15572 (1,4-alpha-D-glucan:1,4-alpha-D-glucan 4-alpha-D-glycosyltransferase; R06069): Amylose + alpha-D-Glucose = Maltose
